3''-dehydroorientin = 1,5-anhydro-D-erythro-hex-1-en-3-ulose + luteolin
Rhea reaction RHEA:78767

Participants:
- 3''-dehydroorientin [3''-oxoorientin(1−)]: CHEBI:229564; formula C21H17O11, charge -1; SMILES O=C1[C@@H](O)[C@H](c2c([O-])cc(O)c3c(=O)cc(-c4ccc(O)c(O)c4)oc23)O[C@H](CO)[C@H]1O
- 1,5-anhydro-D-erythro-hex-1-en-3-ulose: CHEBI:195275; formula C6H8O5, charge 0; SMILES O=C1C(O)=CO[C@H](CO)[C@H]1O
- luteolin [luteolin-7-olate]: CHEBI:57545; formula C15H9O6, charge -1; SMILES O=c1cc(-c2ccc(O)c(O)c2)oc2cc([O-])cc(O)c12
Reaction SMILES (left to right): O=C1/C=C(/C2=CC=C(O)C(O)=C2)OC2=C1C(O)=CC([O-])=C2[C@@H]1O[C@H](CO)[C@@H](O)C(=O)[C@H]1O>>O=C1C(O)=CO[C@H](CO)[C@H]1O.O=C1C=C(C2=CC=C(O)C(O)=C2)OC2=CC([O-])=CC(O)=C12
Status: approved, chemically balanced.

Enzymes curated in Swiss-Prot (2 proteins, 1 organisms):
- Arthrobacter globiformis (strain ATCC 8010 / DSM 20124 / JCM 1332 / NBRC 12137 / NCIMB 8907 / NRRL B-2979 / 168): carC2, C-glycoside deglycosidase beta subunit (H0QPL8; experimental; PMID:34728636); carB2, C-glycoside deglycosidase alpha subunit (H0QPL9; experimental; PMID:34728636)

Literature: PMID:34728636
